Text mining of the figure suggests these Homo sapiens genes: GLA, TRAF2, TRADD, C2, RIPK1, RIPK3, MLKL

Caption: A proposed mechanism of necroptosis activation through the synergistic combination of quercetin or kaempferol with Smac mimetic LCL-161. Quercetin and kaempferol are extensively studied flavonoids with potential anticancer properties. Through network pharmacology, both quercetin and kaempferol have shown the potential to interact with multiple targets, including DNA topoisomerase II and G2/M cell-cycle hallmark genes. This interaction can result in G2/M cell-cycle arrest and inhibition of cell proliferation. In parallel, Smac mimetic LCL-161 degrades cIAP1 and cIAP2, activating a non-canonical NF-κB signaling pathway that generates pro-death signals, potentially including autocrine TNF-α. In the context of slow proliferation of CCA cells induced by quercetin or kaempferol, the accumulation of pro-death signals generated by Smac mimetic LCL-161 triggers necroptosis in the absence of cIAP1/2 and caspase activity. Necroptosis is initiated in the CCA cells expressing key components of necroptosis, including RIPK1, RIPK3, and MLKL. This process ultimately culminates in the release of damage-associated molecular patterns (DAMPs). This figure was created with BioRender.com (accessed on 15 June 2023).
Paper: Natural Flavonoids Quercetin and Kaempferol Targeting G2/M Cell Cycle-Related Genes and Synergize with Smac Mimetic LCL-161 to Induce Necroptosis in Cholangiocarcinoma Cells. Thanpisit Lomphithak, et al. Nutrients. 2023 Jul;15(14):3090. PMC10384840, F9
Pathway figure: Natural Flavonoids Quercetin and Kaempferol Targeting G2/M Cell Cycle-Related Genes and Synergize with Smac Mimetic LCL-161 to Induce Necroptosis in Cholangiocarcinoma Cells
